Hsd17b4 (MGI:MGI:105089)
Organism: Mus musculus
Type: Gene Ontology causal activity model

Annotated activities:
- Hsd17b4 acts causally upstream of or within Sertoli cell development (occurs in seminiferous tubule; results in development of Sertoli cell) [PMID 16484321]
- Hsd17b4 acts causally upstream of or within fatty acid beta-oxidation (occurs in liver; occurs in hepatocyte) [PMID 17442273]
- Hsd17b4 acts causally upstream of or within very long-chain fatty acid metabolic process (occurs in seminiferous tubule; occurs in Sertoli cell) [PMID 16484321]
Other statements:
- Hsd17b4 (located in mitochondrion (part of brain)) [PMID 14651853]
- Hsd17b4 (located in mitochondrion (part of heart)) [PMID 14651853]
- Hsd17b4 (located in mitochondrion (part of liver)) [PMID 14651853]
- Hsd17b4 (located in mitochondrion (part of metanephros)) [PMID 14651853]
- Hsd17b4 (located in mitochondrion) [PMID 18614015]
- Hsd17b4 (located in peroxisome (part of skin; part of fibroblast)) [PMID 12897163]